# N-terminal methionine Nalpha-acetyltransferase NatE
EC 2.3.1.258
Class: Transferases > Acyltransferases > Transferring groups other than aminoacyl groups
Systematic name: acetyl-CoA:N-terminal-Met-Ala/Ser/Val/Thr/Lys/Leu/Phe/Tyr-[protein] Met-Nalpha-acetyltransferase
Also called: NAA50 (gene name); NAT5; SAN

[Reaction]
- (1) acetyl-CoA + an N-terminal-L-methionyl-L-alanyl-[protein] = an N-terminal-Nalpha-acetyl-L-methionyl-L-alanyl-[protein] + CoA
- (2) acetyl-CoA + an N-terminal-L-methionyl-L-seryl-[protein] = an N-terminal-Nalpha-acetyl-L-methionyl-L-seryl-[protein] + CoA
- (3) acetyl-CoA + an N-terminal-L-methionyl-L-valyl-[protein] = an N-terminal-Nalpha-acetyl-L-methionyl-L-valyl-[protein] + CoA
- (4) acetyl-CoA + an N-terminal-L-methionyl-L-threonyl-[protein] = an N-terminal-Nalpha-acetyl-L-methionyl-L-threonyl-[protein] + CoA
- (5) acetyl-CoA + an N-terminal-L-methionyl-L-lysyl-[protein] = an N-terminal-Nalpha-acetyl-L-methionyl-L-lysyl-[protein] + CoA
- (6) acetyl-CoA + an N-terminal-L-methionyl-L-leucyl-[protein] = an N-terminal-Nalpha-acetyl-L-methionyl-L-leucyl-[protein] + CoA
- (7) acetyl-CoA + an N-terminal-L-methionyl-L-phenylalanyl-[protein] = an N-terminal-Nalpha-acetyl-L-methionyl-L-phenylalanyl-[protein] + CoA
- (8) acetyl-CoA + an N-terminal-L-methionyl-L-tyrosyl-[protein] = an N-terminal-Nalpha-acetyl-L-methionyl-L-tyrosyl-[protein] + CoA

[Substrates]
- acetyl-CoA; N-terminal-L-methionyl-L-alanyl-[protein]; N-terminal-L-methionyl-L-seryl-[protein]; N-terminal-L-methionyl-L-valyl-[protein]; N-terminal-L-methionyl-L-threonyl-[protein]; N-terminal-L-methionyl-L-lysyl-[protein]; N-terminal-L-methionyl-L-leucyl-[protein]; N-terminal-L-methionyl-L-phenylalanyl-[protein]; N-terminal-L-methionyl-L-tyrosyl-[protein]

[Products]
- N-terminal-Nalpha-acetyl-L-methionyl-L-alanyl-[protein]; CoA; N-terminal-Nalpha-acetyl-L-methionyl-L-seryl-[protein]; N-terminal-Nalpha-acetyl-L-methionyl-L-valyl-[protein]; N-terminal-Nalpha-acetyl-L-methionyl-L-threonyl-[protein]; N-terminal-Nalpha-acetyl-L-methionyl-L-lysyl-[protein]; N-terminal-Nalpha-acetyl-L-methionyl-L-leucyl-[protein]; N-terminal-Nalpha-acetyl-L-methionyl-L-phenylalanyl-[protein]; N-terminal-Nalpha-acetyl-L-methionyl-L-tyrosyl-[protein]

[Comment]
- N-terminal-acetylases (NATs) catalyse the covalent attachment of an acetyl moiety from acetyl-CoA to the free alpha-amino group at the N-terminus of a protein. This irreversible modification neutralizes the positive charge at the N-terminus, makes the N-terminal residue larger and more hydrophobic, and prevents its removal by hydrolysis. It may also play a role in membrane targeting and gene silencing. NatE is found in all eukaryotic organisms and plays an important role in chromosome resolution and segregation. It specifically targets N-terminal L-methionine residues attached to Lys, Val, Ala, Tyr, Phe, Leu, Ser, and Thr. There is some substrate overlap with EC 2.3.1.256, N-terminal methionine Nalpha-acetyltransferase NatC. In addition, the acetylation of Met followed by small residues such as Ser, Thr, Ala, or Val suggests a kinetic competition between NatE and EC 3.4.11.18, methionyl aminopeptidase. The enzyme also has the activity of EC 2.3.1.48, histone acetyltransferase, and autoacetylates several of its own lysine residues.

[Orthologs]
- N-alpha-acetyltransferase 50 (NAA50, NAT5, K20793): human NAA50; budding yeast NAT5; Arabidopsis AT5G11340

[History]
- EC 2.3.1.258 created 1989 as EC 2.3.1.88, part transferred 2016 to EC 2.3.1.258

[References]
- Hou F et al. The acetyltransferase activity of San stabilizes the mitotic cohesin at the centromeres in a shugoshin-independent manner. J Cell Biol 177:587-97 (2007) PMID:17502424
- Pimenta-Marques A et al. Differential requirements of a mitotic acetyltransferase in somatic and germ line cells. Dev Biol 323:197-206 (2008) PMID:18801358
- Evjenth R et al. Human Naa50p (Nat5/San) displays both protein N alpha- and N epsilon-acetyltransferase activity. J Biol Chem 284:31122-9 (2009) PMID:19744929
- Van Damme P et al. N-terminal acetylome analysis reveals the specificity of Naa50 (Nat5) and suggests a kinetic competition between N-terminal acetyltransferases and methionine aminopeptidases. Proteomics 15:2436-46 (2015) PMID:25886145
